Compound: (+)-Borneol
KEGG compound C01765
Also called: d-Borneol; Borneocamphor; endo-2-Bornanol; Sumatra camphor; (1R,2S,4R)-(+)-Borneol

## Properties
Formula: C10H18O
Exact mass: 154.1358
Mol weight: 154.25

## Reactions
(+)-Borneol + NAD+ <=> (+)-Camphor + NADH + H+ (R02944, EC 1.1.1.198)
(+)-Bornyl diphosphate + H2O <=> (+)-Borneol + Diphosphate (R08529, EC 3.1.7.3)
Acetyl-CoA + (+)-Borneol <=> CoA + Bornyl acetate (R08532, EC 2.3.1.69)

## Pathways
Monoterpenoid biosynthesis (map00902)
Biosynthesis of secondary metabolites (map01110)

## Classification
Lipids > PR  Prenol lipids > PR01 Isoprenoids > PR0102 C10 isoprenoids (monoterpenes) > PR010212 Bicyclic monoterpenoids
Phytochemical compounds > Terpenoids > Monoterpenoids (C10) > Cyclic monoterpenes
Risk category of Japanese OTC drugs > Third-class OTC drugs > Inorganic and organic chemicals > Borneol
Secondary metabolites in pathway maps [br08011.html] > Biosynthetic pathways and modules of secondary metabolites

## Cross-references
CAS: 464-43-7
PubChem: 4898
ChEBI: 15393
LIPIDMAPS: LMPR0102120003
KNApSAcK: C00011023
J-GLOBAL: J9.305J
